Clazosentan (USAN/INN)
KEGG drug D11664

[Properties]
* Formula: C25H23N9O6S
* Exact mass: 577.1492
* Mol weight: 577.57

[Efficacy]
* Vasodilator, Endothelin receptor type A antagonist

[Targets]
* EDNRA

[Pathways of the targets]
* cAMP signaling pathway (hsa04024)
* Neuroactive ligand-receptor interaction (hsa04080)
* Vascular smooth muscle contraction (hsa04270)
* Renin secretion (hsa04924)

[Class]
* Cardiovascular agent
* DG01502  Endothelin receptor antagonist

[Classification]
* Anatomical Therapeutic Chemical (ATC) classification > C CARDIOVASCULAR SYSTEM > C04 PERIPHERAL VASODILATORS > C04A PERIPHERAL VASODILATORS > C04AX Other peripheral vasodilators > C04AX33 Clazosentan
* Drug groups > Cardiovascular agent > DG01502  Endothelin receptor antagonist > DG03076  Clazosentan
* Target-based classification of drugs > G Protein-coupled receptors > Rhodopsin family > Endothelin > EDNRA

[Comment]
* Treatment of aneurysmal subarachnoid hemorrhage
* ATC code: C04AX33
* Chemical structure group: DG03076
* Product (DG03076): D07682<JP>

[Cross-references]
* CAS: 180384-56-9
* PubChem: 405226531
